NAR1 (SGD:S000005184)
Organism: Saccharomyces cerevisiae S288C
Type: Gene Ontology causal activity model

Annotated activities:
- NAR1 has 2 iron, 2 sulfur cluster binding [direct assay: PMID 41257193]
- NAR1 has 4 iron, 4 sulfur cluster binding [direct assay: PMID 41257193]
- NAR1 acts in iron-sulfur cluster assembly [mutant phenotype: PMID 15103330]
Other statements:
- NAR1 (located in cytosol) [direct assay: PMID 15103330]
- NAR1 (located in membrane) [direct assay: PMID 15103330]